Pathway: peptidoglycan biosynthesis
Organism: Hydrogenovibrio crunogenus (strain DSM 25203 / XCL-2) (Thiomicrospira crunogena)

Class: Cell wall biogenesis

Member: D-alanine--D-alanine ligase, gene ddl (Tcr_0585), UniProt Q31I42, EC 6.3.2.4
  2 D-alanine + ATP = D-alanyl-D-alanine + ADP + phosphate + H(+) [RHEA:11224]
  Cofactors: Mg(2+), Mn(2+)
  Location: Cytoplasm
  Function: Cell wall formation.
  Evidence for the pathway: by sequence model
Member: Probable peptidoglycan glycosyltransferase FtsW, gene ftsW (Tcr_0567), UniProt Q31I60, EC 2.4.99.28
  [GlcNAc-(1->4)-Mur2Ac(oyl-L-Ala-gamma-D-Glu-L-Lys-D-Ala-D-Ala)](n)-di-trans,octa-cis-undecaprenyl diphosphate + beta-D-GlcNAc-(1->4)-Mur2Ac(oyl-L-Ala-gamma-D-Glu-L-Lys-D-Ala-D-Ala)-di-trans,octa-cis-undecaprenyl diphosphate = [GlcNAc-(1->4)-Mur2Ac(oyl-L-Ala-gamma-D-Glu-L-Lys-D-Ala-D-Ala)](n+1)-di-trans,octa-cis-undecaprenyl diphosphate + di-trans,octa-cis-undecaprenyl diphosphate + H(+) [RHEA:23708]
  Location: Cell inner membrane; Multi-pass membrane protein
  Function: Peptidoglycan polymerase that is essential for cell division.
  Evidence for the pathway: by sequence model
Member: Phospho-N-acetylmuramoyl-pentapeptide-transferase, gene mraY (Tcr_0565), UniProt Q31I62, EC 2.7.8.13
  UDP-N-acetyl-alpha-D-muramoyl-L-alanyl-gamma-D-glutamyl-meso-2,6-diaminopimeloyl-D-alanyl-D-alanine + di-trans,octa-cis-undecaprenyl phosphate = di-trans,octa-cis-undecaprenyl diphospho-N-acetyl-alpha-D-muramoyl-L-alanyl-D-glutamyl-meso-2,6-diaminopimeloyl-D-alanyl-D-alanine + UMP [RHEA:28386]
  Cofactors: Mg(2+)
  Location: Cell inner membrane; Multi-pass membrane protein
  Evidence for the pathway: by sequence model
Member: UDP-N-acetylglucosamine 1-carboxyvinyltransferase, gene murA (Tcr_0987), UniProt Q31GZ1, EC 2.5.1.7
  phosphoenolpyruvate + UDP-N-acetyl-alpha-D-glucosamine = UDP-N-acetyl-3-O-(1-carboxyvinyl)-alpha-D-glucosamine + phosphate [RHEA:18681]
  Location: Cytoplasm
  Function: Cell wall formation. Adds enolpyruvyl to UDP-N-acetylglucosamine.
  Evidence for the pathway: by sequence model
Member: UDP-N-acetylmuramate--L-alanine ligase, gene murC (Tcr_0584), UniProt Q31I43, EC 6.3.2.8
  UDP-N-acetyl-alpha-D-muramate + L-alanine + ATP = UDP-N-acetyl-alpha-D-muramoyl-L-alanine + ADP + phosphate + H(+) [RHEA:23372]
  Location: Cytoplasm
  Evidence for the pathway: by sequence model
Member: UDP-N-acetylmuramoylalanine--D-glutamate ligase, gene murD (Tcr_0566), UniProt Q31I61, EC 6.3.2.9
  UDP-N-acetyl-alpha-D-muramoyl-L-alanine + D-glutamate + ATP = UDP-N-acetyl-alpha-D-muramoyl-L-alanyl-D-glutamate + ADP + phosphate + H(+) [RHEA:16429]
  Location: Cytoplasm
  Evidence for the pathway: by sequence model
Member: UDP-N-acetylglucosamine--N-acetylmuramyl-(pentapeptide) pyrophosphoryl-undecaprenol N-acetylglucosamine transferase, gene murG (Tcr_0568), UniProt Q31I59, EC 2.4.1.227
  di-trans,octa-cis-undecaprenyl diphospho-N-acetyl-alpha-D-muramoyl-L-alanyl-D-glutamyl-meso-2,6-diaminopimeloyl-D-alanyl-D-alanine + UDP-N-acetyl-alpha-D-glucosamine = di-trans,octa-cis-undecaprenyl diphospho-[N-acetyl-alpha-D-glucosaminyl-(1->4)]-N-acetyl-alpha-D-muramoyl-L-alanyl-D-glutamyl-meso-2,6-diaminopimeloyl-D-alanyl-D-alanine + UDP + H(+) [RHEA:31227]
  Location: Cell inner membrane; Peripheral membrane protein; Cytoplasmic side
  Evidence for the pathway: by sequence model
